Lymphocyte antigen 86 (gene LY86, UniProt O88188, HMDBP13762); also called Ly-86, Protein MD-1

Organism: Mus musculus
Specific function: May cooperate with CD180 and TLR4 to mediate the innate immune response to bacterial lipopolysaccharide (LPS) and cytokine production. Important for efficient CD180 cell surface expression.

Associated metabolites
Lipopolysaccharide

Gene Ontology
Biological process: positive regulation of lipopolysaccharide-mediated signaling pathway; innate immune response; inflammatory response
Cellular component: extracellular space

References
PMID 15489334, PMID 16141072, PMID 21183079, PMID 21959264, PMID 9686597, PMID 10925274, PMID 20595044